Data on one enzyme class from the literature (BRENDA) (part 21 of 36)
Reaction: 2 superoxide + 2 H+ = O2 + H2O2

Subunits (continued):
- secondary, quarternary and three-dimensional structure; Sulfolobus acidocaldarius [Knapp 1999]
- subunit interface structure, overview; Thermochaetoides thermophila [Haikarainen 2014]
- the N-terminal sequence of the purified native enzyme is VLKAVCVLKGTGEVT; Sardinella aurita [Ben Khaled 2014]
- the enzyme contains the sequence TLPDLKYD at the N-terminus; Thermochaetoides thermophila [Guo 2008]
- the enzyme exists in both monomeric and dimeric forms, the latter being more active. Circular dichroic spectroscopy analysis confirms the thermostable nature of Cj-Cu,Zn SOD, secondary structure analysis, overview; Caragana jubata [Kumar 2016]
- the enzyme sequence comprises eight beta-sheets forming a beta-barrel topology, alignment and modeling studies confirmed the conservation of Cu/ZnSOD at primary and tertiary levels. Structure homology modeling and three-dimensional structure, overview; Oplegnathus fasciatus [Umasuthan 2014]
- the purified SOD appears to be monomeric and converts to its dimeric form with increased enzymatic activity in betel nut oral extract. This irreversible conversion is mainly induced by slaked lime, resulting from the increase in pH of the oral cavity. Oral extract from chewing areca nut alone also induces SOD dimerization due to the presence of arginine; Piper betle [Liu 2015]
- three-dimensional structure modelling, overview; Acidilobus saccharovorans [Slutskaya 2012]
- three-dimensional structure of Mn-SOD monomer; Geobacillus stearothermophilus [Beyer 1991]
- x * 106000, or x * 97000, SDS-PAGE, differently glycosylated protein forms; Pisum sativum [Gucciardo 2007]
- x * 15132, sequence calculation; Deschampsia antarctica [Sanchez-Venegas 2009]
- x * 15320, SaCSD1, sequence calculation; Sonneratia alba [Yang 2015]
- x * 15500, calculated, x * 16000, SDS-PAGE; Clonorchis sinensis [Li 2005b]
- x * 15700, about, cytoplasmic CuZn-SOD, sequence calculation; Haliotis diversicolor supertexta [Zhang 2008]
- x * 15764-15809, Cu,Zn-SOD wild-type and mutant D90A, electrospray mass spectroscopy; Homo sapiens [Kim 1998]
- x * 15800, MALDI-TOF-MS; Homo sapiens [Ahl 2004]
- x * 15800-16600 , two isozymes, sequence calculation, x * 18000, SDS-PAGE; Schwanniomyces vanrijiae var. vanrijiae [Zeinali 2015]
- x * 15832, sequence calculation; Hyphantria cunea [Yamamoto 2007]
- x * 15835, mass spectrometry and dynamic light scattering; Aspergillus glaucus [Abrashev 2016]
- x * 15841, sequence calculation; Bombyx mori [Yamamoto 2007]
- x * 15882, Cu/Zn-SOD sequence calculation; Kluyveromyces marxianus [Raimondi 2008]
- x * 15920, sequence calculation, x * 18000, SDS-PAGE; Debaryomyces hansenii [Zeinali 2015]
- x * 16400, Cu,Zn-SOD, SDS-PAGE; Scedosporium apiospermum [Lima 2007]
- x * 17000, SDS-PAGE, x * 15704, MALDI-TOF; Cordyceps militaris [Wang 2005b]
- x * 175000, Cu,Zn-SOD, SDS-PAGE; Aspergillus terreus [Holdom 1996]
- x * 17600 + x * 31500, SDS-PAGE; Stemona tuberosa [Niyomploy 2013]
- x * 17700, recombinant enzyme, SDS-PAGE; Thermochaetoides thermophila [Wakadkar 2010]
- x * 18000, Cu,Zn-SOD, SDS-PAGE; Aspergillus niger [Holdom 1996]
- x * 18000, recombinant His-tagged enzyme, SDS-PAGE; Coxiella burnetii [Brennan 2015]
- x * 18400, SDS-PAGE; Rattus norvegicus [Smyth 2007]
- x * 185000, Cu,Zn-SOD, SDS-PAGE; Aspergillus flavus [Holdom 1996]
- x * 19250, Cu,Zn-SOD, SDS-PAGE; Aspergillus nidulans [Holdom 1996]
- x * 21000, recombinant His-tagged enzyme, SDS-PAGE; Meretrix meretrix [Gao 2012]
- x * 21700, SDs-PAGE; Macrobrachium nipponense [Yao 2004]
- x * 22000, Fe-SOD, SDS-PAGE; Megalodesulfovibrio gigas, Pseudomonas putida [Dos Santos 2000, Heim 2003]
- x * 22000, SDS-PAGE; Trypanosoma brucei [Dufernez 2006]
- x * 22000, amino acid sequence determination; Homo sapiens [Wagner 1989]
- x * 22000, recombinant Mn-SOD, SDS-PAGE; Deinococcus radiodurans [Abreu 2008]
- x * 22500-24000, Fe-SOD, SDS-PAGE; Saccharolobus solfataricus [Cannio 2000]
- x * 22500-29000, nectarin I: Mn-SOD, SDS-PAGE and mass spectroscopy; Nicotiana sp. [Carter 2000]
- x * 22650, sequence calculation; Bacillus sp. (in: Bacteria) [Areekit 2011]
- x * 22931, Fe-SOD, amino acid sequence determination; Cinnamomum camphora [Chen 2002]
- x * 23000, SDS-PAGE; Thermochaetoides thermophila [Haikarainen 2014]
- x * 24000, SDS-PAGE; Perkinsus marinus, Trypanosoma brucei, Pyrobaculum calidifontis [Ahmed 2003, Dufernez 2006, Amo 2003]
- x * 24000, about, sequence calculation; Cherax quadricarinatus [Gu 2014]
- x * 24225, calculated, x * 24000, SDS-PAGE; Bombyx mori [Yamamoto 2005]
- x * 24228, calculated from sequence; Saccharolobus solfataricus [Maaty 2009]
- x * 24800, about, sequence calculation; Laternula elliptica [Park 2009]
- x * 24989, sequence calculation, MnSOD; Danio rerio [Lin 2009a]
- x * 25000, SDS-PAGE; Photobacterium damselae subsp. piscicida, Haliotis discus, Methanosarcina barkeri, Thermus filiformis, Leishmania amazonensis, Leishmania peruviana [Barnes 1999, Ekanayake 2006, Brioukhanov 2000, Mandelli 2013, Longoni 2014]
- x * 25000, mitochondria, SDS-PAGE; Rattus norvegicus [Ishikawa 1987]
- x * 25000, recombinant His-tagged enzyme, SDS-PAGE; Burkholderia pseudomallei, Sonneratia alba [Cho 2012, Wang 2013]
- x * 25000, recombinant enzyme, SDS-PAGE; Providencia alcalifaciens [Chen 2007]
- x * 25400, calculated, x * 28000, SDS-PAGE; Clonorchis sinensis [Li 2005b]
- x * 26873, calculated; Trypanosoma brucei [Dufernez 2006]
- x * 30000, about, sequence calculation, x * 25000, recombinant enzyme, SDS-PAGE; Sonneratia alba [Zeinali 2015]
- x * 30000-31000, isozyme 1, SDS-PAGE, x * 15000, isozyme 2, SDS-PAGE; Gallus gallus [Wawrzykowski 2011]
- x * 31000, native enzyme, SDS-PAGE; Avicennia marina [Zeinali 2017]
- x * 32000; Propionibacterium freudenreichii subsp. shermanii [Beyer 1991]
- x * 32000, native enzyme, SDS-PAGE; Sus scrofa [Wu 2010]
- x * 32000, recombinant His-tagged enzyme, SDS-PAGE, x * 30960, recombinant His-tagged enzyme, sequence calculation; Miscanthus x giganteus [Zeng 2015]
- x * 36031, calculated; Trypanosoma brucei [Dufernez 2006]
- x * 37600; Lampanyctus crocodilus [Zeinali 2015]
- x * 38159, mass spectrometry and dynamic light scattering; Aspergillus glaucus [Abrashev 2016]
- x * 45000, SDS-PAGE of native protein, x * 34000-38000 and x * 29000-33000, SDS-PAGE of deglycosylated protein; Mesocricetus auratus [Akita 2007]
- dimer; Saccharomyces cerevisiae, Paracoccus denitrificans, Thermus thermophilus, Rattus norvegicus, Geobacillus stearothermophilus, Zea mays, Photobacterium leiognathi, Pseudomonas putida, Halobacterium salinarum, Nocardia asteroides, Streptococcus mutans, Bacteroides thetaiotaomicron, Leptolyngbya boryana, Ginkgo biloba, Escherichia coli, Bos taurus, Nuphar lutea, Lens culinaris, Drosophila melanogaster, Citrus limon [Frigerio 1989, Beyer 1991, Cass 1985, Salin 1982, Federico 1985, Salin 1988, Weser 1972, Lee 1981b, Duke 1985, Sato 1978, Lin 2002, Smolik 2014]
- dimer (2 * 14500, SOD-1, SDS-PAGE); Zea mays [Baum 1983]
- dimer (2 * 15000, SDS-PAGE); Curcuma longa [Kochhar 2008]
- dimer (2 * 15000-20000, SDS-PAGE); Metarhizium anisopliae [Tolfo Bittencourt 2004]
- dimer (2 * 15100, isoenzyme II, SDS-PAGE); Solanum lycopersicum [Kwiatowski 1986]
- dimer (2 * 15700, SDS-PAGE); Piper betle [Liu 2015]
- dimer (2 * 15821, Cu,Zn-SOD, sequence calculation); Aspergillus niger [Dolashki 2008]
- dimer (2 * 15900, SOD-4, SDS-PAGE); Zea mays [Baum 1981]
- dimer (2 * 15912, mass spectrometry); Humicola lutea [Krumova 2008]
- dimer (2 * 16000, Cu,Zn-SOD, SDS-PAGE); Saccharomyces cerevisiae, Gallus gallus, Anas platyrhynchos domestica, Canis lupus familiaris [Weser 1972, Ozturk-Urek 2001, Liu 2002, Ikeda 1995]
- dimer (2 * 16000, SDS-PAGE); Caulobacter vibrioides [De Domenico 2006]
- dimer (2 * 16000, SDS-PAGE, isoenzyme B); Brassica oleracea [Walker 1991]
- dimer (2 * 16300, SDS-PAGE); Bos taurus [Keele 1971]
- dimer (2 * 16500, Cu,Zn-SOD-II, SDS-PAGE); Citrullus lanatus subsp. vulgaris [Bueno 1992]
- dimer (2 * 16500, SOD-1, SDS-PAGE); Pinus sylvestris [Wingsle 1991]
- dimer (2 * 16800, SDS-PAGE); Neurospora crassa, Thermoascus aurantiacus [Misra 1972, Shijin 2007]
- dimer (2 * 17000, SDS-PAGE); Rattus norvegicus [Asayama 1985]
- dimer (2 * 17000, SOD-2, SDS-PAGE); Zea mays [Baum 1981]
- dimer (2 * 17500, Cu,Zn-SOD); Marchantia paleacea [Tanaka 1996]
- dimer (2 * 17900, SDS-PAGE); Cordyceps militaris [Wang 2005a]
- dimer (2 * 18000, SDS-PAGE); Dirofilaria immitis [Callahan 1991]
- dimer (2 * 18100, Fe-SOD, SDS-PAGE); Arthrospira platensis [Lumsden 1976]
- dimer (2 * 18200, SDS-PAGE); Solanum lycopersicum [Kumar 2004]
- dimer (2 * 18300, Cu,Zn-SOD, SDS-PAGE); Saccharomyces cerevisiae [Goscin 1972]
- dimer (2 * 18300, Mn-SOD, SDS-PAGE); Cereibacter sphaeroides [Lumsden 1976]
- dimer (2 * 18500, Fe-SOD, SDS-PAGE); Leptolyngbya boryana [Misra 1975]
- dimer (2 * 18500, isozyme I, SDS-PAGE); Streptococcus mutans [Vance 1972]
- dimer (2 * 19000, SDS-PAGE); Porphyridium purpureum [Misra 1977]
- dimer (2 * 19500, Fe-SOD, SDS-PAGE); Pseudomonas putida [Yamakura 1976]
- dimer (2 * 19500, isozyme II, SDS-PAGE); Streptococcus mutans [Vance 1972]
- dimer (2 * 20000, Fe-SOD, SDS-PAGE); Brassica rapa subsp. oleifera [Salin 1980]
- dimer (2 * 20000, SDS-PAGE); Bacteroides fragilis, Psidium guajava [Beyer 1991, Gregory 1985, Sivaprakasam 2004]
- dimer (2 * 20400, SOD-3, SDS-PAGE); Pinus sylvestris [Wingsle 1991]
- dimer (2 * 21000, Fe-SOD); Escherichia coli [Beyer 1991]
- dimer (2 * 21251, mass spectrometry, 2 * 22000, SDS-PAGE); Pseudoalteromonas haloplanktis [Castellano 2006]
- dimer (2 * 21600, SDS-PAGE after denaturation in boiling SDS); Acholeplasma laidlawii [Reinards 1984]
- dimer (2 * 21700, Mn-SOD, SDS-PAGE); Pseudomonas carboxydohydrogena [An 1997]
- dimer (2 * 22000, Mn-SOD, SDS-PAGE); Canis lupus familiaris [Ikeda 1995]
- dimer (2 * 22000, SDS-PAGE); Klebsiella aerogenes, Phanerodontia chrysosporium [Kim 1991, Oeztuerk 1999]
- dimer (2 * 22400, calculated from sequence); Sulfolobus acidocaldarius [Kardinahl 1996]
- dimer (2 * 22500, Fe-SOD, SDS-PAGE); Solanum lycopersicum [Kwiatowski 1985]
- dimer (2 * 22900, Mn-SOD); Escherichia coli [Beyer 1991]
- dimer (2 * 23000, Fe-/Mn-SOD, SDS-PAGE); Sinorhizobium meliloti [Santos 1999]
- dimer (2 * 23000, SDS-PAGE); Nostoc sp. [Regelsberger 2004]
- dimer (2 * 23000, gel filtration, isoenzyme 2 and 3); Crithidia fasciculata [Le Trant 1983]
- dimer (2 * 23000, isozyme SODI, SDS-PAGE); Triticum aestivum [Lai 2008]
- dimer (2 * 23100, SDS-PAGE); Methylobacillus sp. [Seo 2007]

Enzyme: EC 1.15.1.1: superoxide dismutase.

References:
[Keele 1971] Keele, B.B.; McCord, J.M.; Fridovich, I. Further characterization of bovine superoxide dismutase and its isolation from bovine heart (1971), J. Biol. Chem., 246, 2875-2880.
[Vance 1972] Vance, P.G.; Keele, B.B.; Rajagopalan, K.V. Superoxide dismutase from Streptococcus mutans. Isolation and characterization of two forms of the enzyme (1972), J. Biol. Chem., 247, 4782-4786.
[Wagner 1989] Wagner, U.G.; Werber, M.M.; Beck, Y.; Hartman, J.R.; Frolow, F.; Sussman, J.L. Characterization of crystals of genetically engineered human manganese superoxide dismutase (1989), J. Mol. Biol., 206, 787-788.
[Frigerio 1989] Frigerio, F.; Falconi, M.; Gatti, G.; Bolognesi, M.; Desideri, A.; Marmocchi, F.; Rotilio, G. Crystallographic characterization and three-dimensional model of yeast Cu,Zn superoxide dismutase (1989), Biochem. Biophys. Res. Commun., 160, 677-681.
[Beyer 1991] Beyer, W.; Imlay, J.; Fridovich, I. SODs: varieties and distributions. X-ray crystallography of Mn-SODs and Fe-SODs (1991), Prog. Nucleic Acid Res. Mol. Biol., 40, 221-253.
[Cass 1985] Cass, A.E.G. Superoxide dismutases (1985), Top. Mol. Struct. Biol., 6, 121-156.
[Kim 1991] Kim, S.W.; Lee, S.O.; Lee, T.H. Purification and characterization of superoxide dismutase from Aerobacter aerogenes (1991), Agric. Biol. Chem., 55, 101-108.
[Walker 1991] Walker, J.L.; McLellan, K.M.; Robinson, D.S. Isolation and purification of superoxide dismutase purified from brussels sprouts (Brassica oleracea L. var. bullata sub var. gemmifera) (1991), Food Chem., 41, 1-9.
[Wingsle 1991] Wingsle, G.; Gardeström, P.; Hällgren, J.E.; Karpinski, S. Isolation, purification, and subcellular localization of isozymes of superoxide dismutase from scots pine (Pinus sylvestris L.) needles (1991), Plant Physiol., 95, 21-28.
[Callahan 1991] Callahan, H.L.; Crouch, R.K.; James, E.R. Dirofilaria immitis superoxide dismutase: purification and characterization (1991), Mol. Biochem. Parasitol., 49, 245-252.
[Bueno 1992] Bueno, P.; del Rio, L.A. Purification and properties of glyoxysomal cuprozinc superoxide dismutase from watermelon cotyledons (Citrullus vulgaris Schrad) (1992), Plant Physiol., 98, 331-336.
[Salin 1982] Salin, M.L.; Bridges, S.M. Isolation and characterization of an iron-containing superoxide dismutase from water lily, Nuphar luteum (1982), Plant Physiol., 69, 161-165.
[Reinards 1984] Reinards, R.; Altdorf, R.; Ohlenbusch, H.D. Purification and properties of a manganese-containing superoxide dismutase from Acholeplasma laidlawii (1984), Hoppe-Seyler's Z. Physiol. Chem., 365, 577-585.
[Kwiatowski 1986] Kwiatowski, J.; Kaniuga, Z. Isolation and characterization of cytosolic and chloroplast isoenzymes of Cu,Zn-superoxide dismutase from tomato leaves and their relationship to other Cu,Zn-superoxide dismutases (1986), Biochim. Biophys. Acta, 874, 99-115.
[Ishikawa 1987] Ishikawa, T.; Hunaiti, A.R.; Piechot, G.; Wolf, B. Isolation and characterization of basic superoxide dismutase consisting of Mr-25,000 subunits in rat liver (1987), Eur. J. Biochem., 170, 317-323.
[Asayama 1985] Asayama, K.; Burr, I.M. Rat superoxide dismutases. Purification, labeling, immunoassay, and tissue concentration (1985), J. Biol. Chem., 260, 2212-2217.
[Goscin 1972] Goscin, S.A.; Fridovich, I. The purification and properties of superoxide dismutase from Saccharomyces cerevisiae (1972), Biochim. Biophys. Acta, 289, 276-283.
[Federico 1985] Federico, R.; Medda, R.; Floris, G. Superoxide dismutase from Lens esculenta (1985), Plant Physiol., 78, 357-358.
[Salin 1988] Salin, M.L.; Oesterhelt, D. Purification of a manganese-containing superoxide dismutase from Halobacterium halobium (1988), Arch. Biochem. Biophys., 260, 806-810.
[Salin 1980] Salin, M.L.; Bridges, S.M. Isolation and characterization of an iron-containing superoxide dismutase from a eucaryote, Brassica campestris (1980), Arch. Biochem. Biophys., 201, 369-374.
[Baum 1983] Baum, J.A.; Chandlee, J.M.; Scandalios, J.G. Purification and partial characterization of a genetically-defined superoxide dismutase (SOD-1) associated with maize chloroplasts (1983), Plant Physiol., 73, 31-35.
[Baum 1981] Baum, J.A.; Scandalios, J.G. Isolation and characterization of the cytosolic and mitochondrial superoxide dismutases of maize (1981), Arch. Biochem. Biophys., 206, 249-264.
[Misra 1972] Misra, H.P.; Fridovich, I. The purification and properties of superoxide dismutase from Neurospora crassa (1972), J. Biol. Chem., 247, 3410-3414.
[Weser 1972] Weser, U.; Prinz, R.; Schallies, A.; Fretzdorff, A.; Krauss, P.; Voelter, W.; Voetsch, W. Microbial and hepatic cuprein (superoxide dismutase). Isolation and characterisation of cuprein (superoxide dismutase) from Saccharomyces cerevisiae and bovine liver (1972), Hoppe-Seyler's Z. Physiol. Chem., 353, 1821-1831.
[Misra 1977] Misra, H.P.; Fridovich, I. Purification and properties of superoxide dismutase from a red alga, Porphyridium cruentum (1977), J. Biol. Chem., 252, 6421-6423.
[Kwiatowski 1985] Kwiatowski, J.; Safianowska, A.; Kaniuga, Z. Isolation and characterization of an iron-containing superoxide dismutase from tomato leaves, Lycopersicon esculentum (1985), Eur. J. Biochem., 146, 459-466.
[Le Trant 1983] Le Trant, N.; Meshnick, S.R.; Kitchener, K.; Eaton, J.W.; Cerami, A. Iron-containing superoxide dismutase from Crithidia fasciculata. Purification, characterization, and similarity to Leishmanial and trypanosomal enzymes (1983), J. Biol. Chem., 258, 125-130.
[Lee 1981b] Lee, Y.M.; Ayala, F.J.; Misra, H.P. Purification and properties of superoxide dismutase from Drosophila melanogaster (1981), J. Biol. Chem., 256, 8506-8509.
[Gregory 1985] Gregory, E.M. Characterization of the O2-induced manganese-containing superoxide dismutase from Bacteroides fragilis (1985), Arch. Biochem. Biophys., 238, 83-89.
[Duke 1985] Duke, M.V.; Salin, M.L. Purification and characterization of an iron-containing superoxide dismutase from a eucaryote, Ginkgo biloba (1985), Arch. Biochem. Biophys., 243, 305-314.
[Misra 1975] Misra, H.P.; Keele, B.B. The purification and properties of superoxide dismutase from a blue-green alga (1975), Biochim. Biophys. Acta, 379, 418-425.
[Sato 1978] Sato, S.; Nakazawa, K. Purification and properties of superoxide dismutase from Thermus thermophilus HB8 (1978), J. Biochem., 83, 1165-1171.
[Lumsden 1976] Lumsden, J.; Cammack, R.; Hall, D.O. Purification and physicochemical properties of superoxide dismutase from two photosynthetic microorganisms (1976), Biochim. Biophys. Acta, 438, 380-392.
[Yamakura 1976] Yamakura, F. Purification, crystallization and properties of iron-containing superoxide dismutase from Pseudomonas ovalis (1976), Biochim. Biophys. Acta, 422, 280-294.
[Tanaka 1996] Tanaka, K.; Takio, S.; Yamamoto, I.; Satoh, T. Purification of the cytosolic CuZn-superoxide dismutase (CuZn-SOD) of Marchantia paleacea var. diptera and its resemblance to CuZn-SOD from chloroplasts (1996), Plant Cell Physiol., 37, 523-529.
[Barnes 1999] Barnes, A.C.; Balebona, M.C.; Horne, M.T.; Ellis, A.E. Superoxide dismutase and catalase in Photobacterium damselae subsp. piscicida and their roles in resistance to reactive oxygen species (1999), Microbiology, 145, 483-494.
[Kim 1998] Kim, S.M.; Eum, W.S.; Kang, J.H. Expression, purification, and characterization of a familial amyotrophic lateral sclerosis-associated D90A Cu,Zn-superoxide dismutase mutant (1998), Mol. Cells, 8, 478-482.
[Ozturk-Urek 2001] Ozturk-Urek, R.; Tarhan, L. Purification and characterization of superoxide dismutase from chicken liver (2001), Comp. Biochem. Physiol. B, 128, 205-212.
[An 1997] An, S.S.; Kim, Y.M. Purification and characterization of a manganese-containing superoxide dismutase from a carboxydobacterium, Pseudomonas carboxydohydrogena (1997), Mol. Cells, 7, 730-737.
[Liu 2002] Liu, W.; Zhu, R.H.; Li, G.P.; Wang, D.C. cDNA cloning, high-level expression, purification, and characterization of an avian Cu,Zn superoxide dismutase from Peking duck (2002), Protein Expr. Purif., 25, 379-388.
[Ikeda 1995] Ikeda, K.; Matsumi, S.; Magara, T.; Nakagawa, S. Purification and characterization of canine manganese superoxide dismutase and its immunohistochemical localization in canine heart compared with that of copper-zinc superoxide dismutase (1995), Int. J. Biochem. Cell Biol., 27, 1257-1265.
[Holdom 1996] Holdom, M.D.; Hay, R.J.; Hamilton, A.J. The Cu,Zn superoxide dismutases of Aspergillus flavus, Aspergillus niger, Aspergillus nidulans, and Aspergillus terreus: purification and biochemical comparison with the Aspergillus fumigatus Cu,Zn superoxide dismutase (1996), Infect. Immun., 64, 3326-3332.
[Chen 2002] Chen, H.Y.; Hu, R.G.; Wang, B.Z.; Chen, W.F.; Liu, W.Y.; Schroder, W.; Frank, P.; Ulbrich, N. Structural studies of an eukaryotic cambialistic superoxide dismutase purified from the mature seeds of camphor tree (2002), Arch. Biochem. Biophys., 404, 218-226.
[Cannio 2000] Cannio, R.; D'Angelo, A.; Rossi, M.; Bartolucci, S. A superoxide dismutase from the archaeon Sulfolobus solfataricus is an extracellular enzyme and prevents the deactivation by superoxide of cell-bound proteins (2000), Eur. J. Biochem., 267, 235-243.
[Dos Santos 2000] Dos Santos, W.G.; Pacheco, I.; Liu, M.Y.; Teixeira, M.; Xavier, A.V.; LeGall, J. Purification and characterization of an iron superoxide dismutase and a catalase from the sulfate-reducing bacterium Desulfovibrio gigas (2000), J. Bacteriol., 182, 796-804.
[Santos 1999] Santos, R.; Bocquet, S.; Puppo, A.; Touati, D. Characterization of an atypical superoxide dismutase from Sinorhizobium meliloti (1999), J. Bacteriol., 181, 4509-4516.
[Lin 2002] Lin, M.W.; Lin, M.T.; Lin, C.T. Copper/zinc-superoxide dismutase from lemon cDNA and enzyme stability (2002), J. Agric. Food Chem., 50, 7264-7270.
[Carter 2000] Carter, C.; Thornburg, R.W. Tobacco nectarin I. Purification and characterization as a germin-like, manganese superoxide dismutase implicated in the defense of floral reproductive tissues (2000), J. Biol. Chem., 275, 36726-36733.
[Ahmed 2003] Ahmed, H.; Schott, E.J.; Gauthier, J.D.; Vasta, G.R. Superoxide dismutases from the oyster parasite Perkinsus marinus: purification, biochemical characterization, and development of a plate microassay for activity (2003), Anal. Biochem., 318, 132-141.
[Yao 2004] Yao, C.L.; Wang, A.L.; Wang, W.N.; Sun, R.Y. Purification and partial characterization of Mn superoxide dismutase from muscle tissue of the shrimp Macrobrachium nipponense (2004), Aquaculture, 241, 621-631.
[Regelsberger 2004] Regelsberger, G.; Laaha, U.; Dietmann, D.; Ruker, F.; Canini, A.; Grilli-Caiola, M.; Furtmuller, P.G.; Jakopitsch, C.; Peschek, G.A.; Obinger, C. The iron superoxide dismutase from the filamentous cyanobacterium Nostoc PCC 7120. Localization, overexpression, and biochemical characterization (2004), J. Biol. Chem., 279, 44384-44393.
[Kumar 2004] Kumar, S.; Dhillon, S.; Singh, D.; Singh, R. Partial purification and characterization of superoxide dismutase from tomato (Lycopersion esculentum) fruit (2004), J. Food Sci. Nutr., 9, 283-288.
[Sivaprakasam 2004] Sivaprakasam, G.; Singh, D.; Dhillon, S.; Malhotra, S.P.; Ahlawat, T.R.; Singh, R. Purification and characterization of superoxide dismutase from guava (Psidium guajava L.) (2004), Physiol. Mol. Biol. Plants, 10, 59-64.
[Ahl 2004] Ahl, I.M.; Lindberg, M.J.; Tibell, L.A.E. Coexpression of yeast copper chaperone (yCCS) and CuZn-superoxide dismutases in Escherichia coli yields protein with high copper contents (2004), Protein Expr. Purif., 37, 311-319.
[Tolfo Bittencourt 2004] Tolfo Bittencourt, S.E.; Amaral de Castro, L.; Estrazulas Farias, S.; Nair Bao, S.; Schrank, A.; Henning Vainstein, M. Purification and ultrastructural localization of a copper-zinc superoxide dismutase (CuZnSOD) from the entomopathogenic and acaricide fungus Metarhizium anisopliae (2004), Res. Microbiol., 155, 681-687.
[De Domenico 2006] De Domenico, I.; Lania, A.; Bonaccorsi di Patti, M.C.; Battistoni, A.; Musci, G.; Desideri, A. Purification and characterization of recombinant Caulobacter crescentus Cu,Zn superoxide dismutase (2006), Biochim. Biophys. Acta, 1764, 105-109.
[Castellano 2006] Castellano, I.; Di Maro, A.; Ruocco, M.R.; Chambery, A.; Parente, A.; Di Martino, M.T.; Parlato, G.; Masullo, M.; De Vendittis, E. Psychrophilic superoxide dismutase from Pseudoalteromonas haloplanktis: biochemical characterization and identification of a highly reactive cysteine residue (2006), Biochimie, 88, 1377-1389.
[Akita 2007] Akita, K.; Hanaya, T.; Arai, S.; Ohta, T.; Okamoto, I.; Fukuda, S. Purification, identification, characterization, and cDNA cloning of a high molecular weight extracellular superoxide dismutase of hamster that transiently increases in plasma during arousal from hibernation (2007), Comp. Biochem. Physiol. A, 46, 223-232.
[Yamamoto 2005] Yamamoto, K.; Zhang, P.; He, N.; Wang, Y.; Aso, Y.; Banno, Y.; Fujii, H. Molecular and biochemical characterization of manganese-containing superoxide dismutase from the silkworm, Bombyx mori (2005), Comp. Biochem. Physiol. B, 142B, 403-409.
[Ekanayake 2006] Ekanayake, P.M.; Kang, H.; De Zyosa, M.; Jee, Y.; Lee, Y.; Lee, J. Molecular cloning and characterization of Mn-superoxide dismutase from disk abalone (Haliotis discus discus) (2006), Comp. Biochem. Physiol. B, 145B, 318-324.
[Wang 2005a] Wang, Z.; He, Z.; Li, S.; Yuan, Q. Purification and partial characterization of Cu,Zn containing superoxide dismutase from entomogenous fungal species Cordyceps militaris (2005), Enzyme Microb. Technol., 36, 862-869.
[Dufernez 2006] Dufernez, F.; Yernaux, C.; Gerbod, D.; Noel, C.; Chauvenet, M.; Wintjens, R.; Edgcomb, V.P.; Capron, M.; Opperdoes, F.R.; Viscogliosi, E. The presence of four iron-containing superoxide dismutase isozymes in trypanosomatidae: characterization, subcellular localization, and phylogenetic origin in Trypanosoma brucei (2006), Free Radic. Biol. Med., 40, 210-225.
[Wang 2005b] Wang, Z.; He, Z.; Shen, Q.; Gu, Y.; Li, S.; Yuan, Q. Purification and partial characterization of recombinant Cu, Zn containing superoxide dismutase of Cordyceps militaris in E.coli (2005), J. Chromatogr. B, 826, 114-121.
[Gucciardo 2007] Gucciardo, S.; Wisniewski, J.P.; Brewin, N.J.; Bornemann, S. A germin-like protein with superoxide dismutase activity in pea nodules with high protein sequence identity to a putative rhicadhesin receptor (2007), J. Exp. Bot., 58, 1161-1171.
[Li 2005b] Li, A.H.; Kong, Y.; Cho, S.H.; Lee, H.W.; Na, B.K.; Pak, J.K.; Kim, T.S. Molecular cloning and characterization of the copper/zinc and manganese superoxide dismutase genes from the human parasite Clonorchis sinensis (2005), Parasitology, 130, 687-697.
[Heim 2003] Heim, S.; Ferrer, M.; Heuer, H.; Regenhardt, D.; Nimtz, M.; Timmis, K.N. Proteome reference map of Pseudomonas putida strain KT2440 for genome expression profiling: distinct responses of KT2440 and Pseudomonas aeruginosa strain PAO1 to iron deprivation and a new form of superoxide dismutase (2003), Environ. Microbiol., 5, 1257-1269.
[Knapp 1999] Knapp, S.; Kardinahl, S.; Hellgren, N.; Tibbelin, G.; Schäfer, G.; Ladenstein, R. Refined crystal structure of a superoxide dismutase from the hyperthermophilic archaeon Sulfolobus acidocaldarius at 2.2 A resolution. (1999), J. Mol. Biol., 285, 689-702.
[Yamamoto 2007] Yamamoto, K.; Kimura, M.; Aso, Y.; Banno, Y.; Koga, K. Characterization of superoxide dismutase from the fall webworm, Hyphantria cunea: comparison of its properties to superoxide dismutase from the silkworm Bombyx mori (2007), Appl. Entomol. Zool., 42, 465-472.
[Raimondi 2008] Raimondi, S.; Uccelletti, D.; Matteuzzi, D.; Pagnoni, U.M.; Rossi, M.; Palleschi, C. Characterization of the superoxide dismutase SOD1 gene of Kluyveromyces marxianus L3 and improved production of SOD activity (2008), Appl. Microbiol. Biotechnol., 77, 1269-1277.
[Krumova 2008] Krumova, E.; Dolashki, A.; Pashova, S.; Dolashka-Angelova, P.; Stevanovic, S.; Hristova, R.; Stefanova, L.; Voelter, W.; Angelova, M. Unusual location and characterization of Cu/Zn-containing superoxide dismutase from filamentous fungus Humicola lutea (2008), Arch. Microbiol., 189, 121-130.
[Abreu 2008] Abreu, I.A.; Hearn, A.; An, H.; Nick, H.S.; Silverman, D.N.; Cabelli, D.E. The kinetic mechanism of manganese-containing superoxide dismutase from Deinococcus radiodurans: a specialized enzyme for the elimination of high superoxide concentrations (2008), Biochemistry, 47, 2350-2356.
[Shijin 2007] Shijin, E.; Guo, F.; Liu, S.; Chen, J.; Wang, Y.; Li, D. Purification, characterization, and molecular cloning of a thermostable superoxide dismutase from Thermoascus aurantiacus (2007), Biosci. Biotechnol. Biochem., 71, 1090-1093.
[Smyth 2007] Smyth, R.; Munday, M.R.; York, M.J.; Clarke, C.J.; Dare, T.; Turton, J.A. Comprehensive characterization of serum clinical chemistry parameters and the identification of urinary superoxide dismutase in a carbon tetrachloride-induced model of hepatic fibrosis in the female Hanover Wistar rat (2007), Int. J. Exp. Pathol., 88, 361-376.
[Lai 2008] Lai, L.S.; Chang, P.C.; Chang, C.T. Isolation and characterization of superoxide dismutase from wheat seedlings (2008), J. Agric. Food Chem., 56, 8121-8129.
[Lima 2007] Lima, O.C.; Larcher, G.; Vandeputte, P.; Lebouil, A.; Chabasse, D.; Simoneau, P.; Bouchara, J.P. Molecular cloning and biochemical characterization of a Cu,Zn-superoxide dismutase from Scedosporium apiospermum (2007), Microbes Infect., 9, 558-565.
[Chen 2007] Chen, X.; Kodama, T.; Iida, T.; Honda, T. Demonstration and characterization of manganese superoxide dismutase of Providencia alcalifaciens (2007), Microbiol. Immunol., 51, 951-961.
[Zhang 2008] Zhang, K.; Wang, G.; Zou, Z.; Jia, X.; Wang, S.; Lin, P.; Chen, Y.; Zhang, Z.; Wang, Y. Cloning, characterization and TBT exposure response of CuZn superoxide dismutase from Haliotis diversicolor supertexta (2008), Mol. Biol. Rep., 36, 583-594.
[Seo 2007] Seo, S.N.; Lee, J.H.; Kim, Y.M. Characterization of an iron- and manganese-containing superoxide dismutase from Methylobacillus sp. strain SK1 DSM 8269 (2007), Mol. Cells, 23, 370-378.
[Dolashki 2008] Dolashki, A.; Abrashev, R.; Stevanovic, S.; Stefanova, L.; Ali, S.A.; Velkova, L.; Hristova, R.; Angelova, M.; Voelter, W.; Devreese, B.; Van Beeumen, J.; Dolashka-Angelova, P. Biochemical properties of Cu/Zn-superoxide dismutase from fungal strain Aspergillus niger 26 (2008), Spectrochim. Acta A. Mol. Biomol. Spectrosc., 71, 975-983.
[Sanchez-Venegas 2009] Sanchez-Venegas, J.R.; Dinamarca, J.; Moraga, A.G.; Gidekel, M. Molecular characterization of a cDNA encoding Cu/Zn superoxide dismutase from Deschampsia antarctica and its expression regulated by cold and UV stresses (2009), BMC Res. Notes, 2, 198.
[Lin 2009a] Lin, C.T.; Tseng, W.C.; Hsiao, N.W.; Chang, H.H.; Ken, C.F. Characterization, molecular modelling and developmental expression of zebrafish manganese superoxide dismutase (2009), Fish Shellfish Immunol., 27, 318-324.
[Park 2009] Park, H.; Ahn, I.Y.; Lee, J.K.; Shin, S.C.; Lee, J.; Choy, E.J. Molecular cloning, characterization, and the response of manganese superoxide dismutase from the Antarctic bivalve Laternula elliptica to PCB exposure (2009), Fish Shellfish Immunol., 27, 522-528.
[Guo 2008] Guo, F.X.; Shi-Jin, E.; Liu, S.A.; Chen, J.; Li, D.C. Purification and characterization of a thermostable MnSOD from the thermophilic fungus Chaetomium thermophilum (2008), Mycologia, 100, 375-380.
[Kochhar 2008] Kochhar, S.; Kochhar, V.K. Identification and characterization of a super-stable Cu-Zn SOD from leaves of turmeric (Curcuma longa L.) (2008), Planta, 228, 307-318.
[Wakadkar 2010] Wakadkar, S.; Zhang, L.Q.; Li, D.C.; Haikarainen, T.; Dhavala, P.; Papageorgiou, A.C. Expression, purification and crystallization of Chaetomium thermophilum Cu,Zn superoxide dismutase (2010), Acta Crystallogr. Sect. F, 66, 1089-1092.
[Wu 2010] Wu, J.R.; Lin, Y.; Zheng, Z.Y.; Lin, C.C.; Zhan, X.B.; Shen, Y.Q. Improvement of the CuZn-superoxide dismutase enzyme activity and stability as a therapeutic agent by modification with polysialic acids (2010), Biotechnol. Lett., 32, 1939-1945.
[Wawrzykowski 2011] Wawrzykowski, J.; Kankofer, M. Changes in activity during storage and characteristics of superoxide dismutase from hen eggs (Gallus gallus domesticus) (2011), Eur. Food Res. Technol., 232, 479-484.
[Kardinahl 1996] Kardinahl, S.; Schmidt, C.L.; Petersen, A.; Schaefer, G. Isolation, characterization and crystallization of an iron-superoxide dismutase from the crenarchaeon Sulfolobus acidocaldarius (1996), FEMS Microbiol. Lett., 138, 65-70.
[Maaty 2009] Maaty, W.S.; Wiedenheft, B.; Tarlykov, P.; Schaff, N.; Heinemann, J.; Robison-Cox, J.; Valenzuela, J.; Dougherty, A.; Blum, P.; Lawrence, C.M.; Douglas, T.; Young, M.J.; Bothner, B. Something old, something new, something borrowed; how the thermoacidophilic archaeon Sulfolobus solfataricus responds to oxidative stress (2009), PLoS One, 4, e6964.
[Brioukhanov 2000] Brioukhanov, A.; Netrusov, A.; Sordel, M.; Thauer, R.K.; Shima, S. Protection of Methanosarcina barkeri against oxidative stress: identification and characterization of an iron superoxide dismutase (2000), Arch. Microbiol., 174, 213-216.
[Slutskaya 2012] Slutskaya, E.S.; Bezsudnova, E.Y.; Mardanov, A.V.; Safenkova, I.V.; Kleimenov, S.Y.; Chebotareva, N.A.; Gumerov, V.M.; Ravin, N.V.; Skryabin, K.G.; Popov, V.O. Iron-dependent superoxide dismutase from novel thermoacidophilic crenarchaeon Acidilobus saccharovorans: from gene to active enzyme (2012), Biochemistry (Moscow), 77, 1368-1376.
[Haikarainen 2014] Haikarainen, T.; Frioux, C.; Zhnag, L.Q.; Li, D.C.; Papageorgiou, A.C. Crystal structure and biochemical characterization of a manganese superoxide dismutase from Chaetomium thermophilum (2014), Biochim. Biophys. Acta, 1844, 422-429.
[Areekit 2011] Areekit, S.; Kanjanavas, P.; Khawsak, P.; Pakpitchareon, A.; Potivejkul, K.; Chansiri, G.; Chansiri, K. Cloning, expression, and characterization of thermotolerant manganese superoxide dismutase from Bacillus sp. MHS47 (2011), Int. J. Mol. Sci., 12, 844-856.
[Amo 2003] Amo, T.; Atomi, H.; Imanaka, T. Biochemical properties and regulated gene expression of the superoxide dismutase from the facultatively aerobic hyperthermophile Pyrobaculum calidifontis (2003), J. Bacteriol., 185, 6340-6347.
[Cho 2012] Cho, M.H.; Shin, Y.W.; Chun, J.H.; Hong, K.J.; Na, B.K.; Rhie, G.E.; Seong, B.L.; Yoo, C.K. Expression and characterization of an iron-containing superoxide dismutase from Burkholderia pseudomallei (2012), J. Microbiol., 50, 1029-1033.
[Mandelli 2013] Mandelli, F.; Franco Cairo, J.P.; Citadini, A.P.; Buechli, F.; Alvarez, T.M.; Oliveira, R.J.; Leite, V.B.; Paes Leme, A.F.; Mercadante, A.Z.; Squina, F.M. The characterization of a thermostable and cambialistic superoxide dismutase from Thermus filiformis (2013), Lett. Appl. Microbiol., 57, 40-46.
[Gao 2012] Gao, X.; He, C.; Liu, H.; Li, H.; Zhu, D.; Cai, S.; Xia, Y.; Wang, Y.; Yu, Z. Intracellular Cu/Zn superoxide dismutase (Cu/Zn-SOD) from hard clam Meretrix meretrix: its cDNA cloning, mRNA expression and enzyme activity (2012), Mol. Biol. Rep., 39, 10713-10722.
[Niyomploy 2013] Niyomploy, P.; Boonsombat, R.; Karnchanatat, A.; Sangvanich, P. A superoxide dismutase purified from the roots from Stemona tuberosa (2013), Prep. Biochem. Biotechnol., 12, 663-679.
[Wang 2013] Wang, F.; Wu, Q.; Zhang, Z.; Chen, S.; Zhou, R. Cloning, expression, and characterization of iron superoxide dismutase in Sonneratia alba, a highly salt tolerant mangrove tree (2013), Protein J., 32, 259-265.
[Oeztuerk 1999] Oeztuerk, R.; Bozkaya, L.; Atav, E.; Saglam, N.; Tarhan, L. Purification and characterization of superoxide dismutase from Phanerochaete chrysosporium (1999), Enzyme Microb. Technol., 25, 392-399 .
[Smolik 2014] Smolik, A.C.; Bengez-Pudja, L.; Cheng, I.; Mascotti, D.P. Characterization of E. coli manganese superoxide dismutase binding to RNA and DNA (2014), Biochim. Biophys. Acta, 1844, 2251-2256 .
[Ben Khaled 2014] Ben Khaled, H.; Ktari, N.; Siala, R.; Hmidet, N.; Bayoudh, A.; Nasri, M.; Ghorbel, S. A heat-stable Cu/Zn superoxide dismutase from the viscera of sardinelle (Sardinella aurita) purification and biochemical characterization (2014), Biologia (Poland), 69, 1770-1776 .
[Brennan 2015] Brennan, R.E.; Kiss, K.; Baalman, R.; Samuel, J.E. Cloning, expression, and characterization of a Coxiella burnetii Cu/Zn superoxide dismutase (2015), BMC Microbiol., 15, 99 .
[Umasuthan 2014] Umasuthan, N.; Bathige, S.D.; Thulasitha, W.S.; Qiang, W.; Lim, B.S.; Lee, J. Characterization of rock bream (Oplegnathus fasciatus) cytosolic Cu/Zn superoxide dismutase in terms of molecular structure, genomic arrangement, stress-induced mRNA expression and antioxidant function (2014), Comp. Biochem. Physiol. B, 176, 18-33 .
[Longoni 2014] Longoni, S.S.; Marin, C.; Sanchez-Moreno, M. Excreted Leishmania peruviana and Leishmania amazonensis iron-superoxide dismutase purification specific antibody detection in Colombian patients with cutaneous leishmaniasis (2014), Free Radic. Biol. Med., 69, 26-34 .
[Abrashev 2016] Abrashev, R.; Feller, G.; Kostadinova, N.; Krumova, E.; Alexieva, Z.; Gerginova, M.; Spasova, B.; Miteva-Staleva, J.; Vassilev, S.; Angelova, M. Production, purification, and characterization of a novel cold-active superoxide dismutase from the Antarctic strain Aspergillus glaucus 363 (2016), Fungal Biol., 120, 679-689 .
[Zeinali 2017] Zeinali, F.; Homaei, A.; Kamrani, E. Identification and kinetic characterization of a novel superoxide dismutase from Avicennia marina an antioxidant enzyme with unique features (2017), Int. J. Biol. Macromol., 105, 1556-1562 .
[Zeinali 2015] Zeinali, F.; Homaei, A.; Kamrani, E. Sources of marine superoxide dismutases characteristics and applications (2015), Int. J. Biol. Macromol., 79, 627-637 .
[Yang 2015] Yang, E.; Yi, S.; Bai, F.; Niu, D.; Zhong, J.; Wu, Q.; Chen, S.; Zhou, R.; Wang, F. Cloning, characterization and expression pattern analysis of a cytosolic copper/zinc superoxide dismutase (SaCSD1) in a highly salt tolerant mangrove (Sonneratia alba) (2015), Int. J. Mol. Sci., 17, E4 .
[Liu 2015] Liu, Y.C.; Lee, M.R.; Chen, C.J.; Lin, Y.C.; Ho, H.C. Purification of Cu/Zn superoxide dismutase from Piper betle leaf and its characterization in the oral cavity (2015), J. Agric. Food Chem., 63, 2225-2232 .
[Zeng 2015] Zeng, X.; Cheng, N.; Zheng, X.; Diao, Y.; Fang, G.; Jin, S.; Zhou, F.; Hu, Z. Molecular cloning and characterization of two manganese superoxide dismutases from Miscanthus x giganteus (2015), Plant Cell Rep., 34, 2137-2149 .
[Kumar 2016] Kumar, A.; Sharma, M.; Bhardwaj, P.; Vats, S.; Singh, D.; Kumar, S. Copper, zinc superoxide dismutase from Caragana jubata a thermostable enzyme that functions under a broad pH and temperature window (2016), Process Biochem., 51, 1434-1444 .
[Gu 2014] Gu, W.; Chen, J.; Hou, L.; Huang, Y.; Xia, S.; Meng, Q.; Wang, W. The superoxide dismutase from red claw crayfish, Cherax quadricarinatus molecular cloning and characterization analysis (2014), Zool. Sci., 31, 725-734 .